Regulated operon: sda
Organism: Bacillus subtilis 168
Source: DBTBS 4.1

Genes
Genes Synonyms Direction Genome position Function COG ID
sda
+ 2647456..2647614

sda-BAC  

Operon evidence: upstream and downstream genes are on the opposite strand
Reference:

Promoters

Binding factor Regulation Location Absolute position Binding seq.(cis-element) Experimental evidence
LexA Negative -47:-24 2647325..2647348 ATAACAGAACGATTGTTCTTATAT Au N, et al. (2005): GS
DnaA Negative -146:-41 2647226..2647331 AGGTGTGGATAAATTTACACACACTATCCACTCTTATTACATCACTCTTTAGACAAATTATAAACACGATACTCACAAGTTATCCACTTTTTGGTGTGGATAACAG Burkholder WF, et al. (2001): RG HM DB
SigA Promoter -42:+5 2647330..2647376 AGAACGATTGTTCTTATATGCATTTCATGGTAGATTAAAGATAACTT Burkholder WF, et al. (2001): PE RG

Terminator

Terminator sequence Absolute position Position from stop codon Free energy [kcal/mol] Downstream of
ACATATTATTTCCGTATCTTCTTAATAGGAATTTGTCTATTTTTTC
         >>>>>>>      <<<<<<<<<
2647599..2647620
-15..6
-5.1
sda
